tRNA-dihydrouridine(20a/20b) synthase [NAD(P)(+)]
Rhea reaction RHEA:53344

Enzyme classification: EC 1.3.1.90, tRNA-dihydrouridine(20a/20b) synthase [NAD(P)(+)]
Equation: 5,6-dihydrouridine(20a) in tRNA + NADP(+) = uridine(20a) in tRNA + NADPH + H(+)
Left side:
- 5,6-dihydrouridine(20a) in tRNA: GENERIC:13536; reactive part 5,6-dihydrouridine 5'-phosphate residue (CHEBI:74443, position 20a)
- NADP(+) [NADP(3−)]: CHEBI:58349; formula C21H25N7O17P3, charge -3; SMILES NC(=O)c1ccc[n+]([C@@H]2O[C@H](COP(=O)([O-])OP(=O)([O-])OC[C@H]3O[C@@H](n4cnc5c(N)ncnc54)[C@H](OP(=O)([O-])[O-])[C@@H]3O)[C@@H](O)[C@H]2O)c1
Right side:
- uridine(20a) in tRNA: GENERIC:13535; reactive part UMP residue (CHEBI:65315, position 20a)
- NADPH [NADPH(4−)]: CHEBI:57783; formula C21H26N7O17P3, charge -4; SMILES NC(=O)C1=CN([C@@H]2O[C@H](COP(=O)([O-])OP(=O)([O-])OC[C@H]3O[C@@H](n4cnc5c(N)ncnc54)[C@H](OP(=O)([O-])[O-])[C@@H]3O)[C@@H](O)[C@H]2O)C=CC1
- H(+) [hydron]: CHEBI:15378; formula H, charge 1; SMILES [H+]
Reaction SMILES (left to right): *O[C@H]1[C@@H](O)[C@H](N2CCC(=O)NC2=O)O[C@@H]1COP(*)(=O)[O-].NC(=O)C1=CC=C[N+]([C@@H]2O[C@H](COP(=O)([O-])OP(=O)([O-])OC[C@H]3O[C@@H](N4C=NC5=C4N=CN=C5N)[C@H](OP(=O)([O-])[O-])[C@@H]3O)[C@@H](O)[C@H]2O)=C1>>*O[C@H]1[C@@H](O)[C@H](N2C=CC(=O)NC2=O)O[C@@H]1COP(*)(=O)[O-].NC(=O)C1=CN([C@@H]2O[C@H](COP(=O)([O-])OP(=O)([O-])OC[C@H]3O[C@@H](N4C=NC5=C4N=CN=C5N)[C@H](OP(=O)([O-])[O-])[C@@H]3O)[C@@H](O)[C@H]2O)C=CC1.[H+]
Status: approved, chemically balanced.
Gene Ontology function: GO:0102266 tRNA-dihydrouridine20a synthase activity
Cross-references: MetaCyc RXN-12475
Specific form of: a 5,6-dihydrouridine in tRNA + NADP(+) = a uridine in tRNA + NADPH + H(+) (RHEA:23624)

Enzymes curated in Swiss-Prot (27 proteins, 27 organisms):
- Saccharomyces cerevisiae (strain ATCC 204508 / S288c) (Baker's yeast): DUS4, tRNA-dihydrouridine(20a/20b) synthase [NAD(P)+] (Q06063; physiological direction right-to-left; experimental; PMID:14970222)
- Escherichia coli (strain K12): dusA, tRNA-dihydrouridine(20/20a) synthase (P32695; curator inference; PMID:22123979)
- Escherichia coli O157:H7: dusA, tRNA-dihydrouridine(20/20a) synthase (Q8X5V6; by sequence model)
- Escherichia coli O6:H1 (strain CFT073 / ATCC 700928 / UPEC): dusA, tRNA-dihydrouridine(20/20a) synthase (Q8FB30; by sequence model)
- Haemophilus ducreyi (strain 35000HP / ATCC 700724): dusA, tRNA-dihydrouridine(20/20a) synthase (Q7VNV2; by sequence model)
- Haemophilus influenzae (strain ATCC 51907 / DSM 11121 / KW20 / Rd): dusA, tRNA-dihydrouridine(20/20a) synthase (P44794; by sequence model)
- Homo sapiens (Human): DUS4L, tRNA-dihydrouridine(20a/20b) synthase [NAD(P)+]-like (O95620; physiological direction right-to-left; curator inference; PMID:34798057)
- Mus musculus (Mouse): Dus4l, tRNA-dihydrouridine(20a/20b) synthase [NAD(P)+]-like (Q32M08; physiological direction right-to-left; by similarity)
- Pasteurella multocida (strain Pm70): dusA, tRNA-dihydrouridine(20/20a) synthase (Q9CL29; by sequence model)
- Pseudomonas aeruginosa (strain ATCC 15692 / DSM 22644 / CIP 104116 / JCM 14847 / LMG 12228 / 1C / PRS 101 / PAO1): dusA, tRNA-dihydrouridine(20/20a) synthase (Q9I048; by sequence model)
- Pseudomonas putida (strain ATCC 47054 / DSM 6125 / CFBP 8728 / NCIMB 11950 / KT2440): dusA, tRNA-dihydrouridine(20/20a) synthase (Q88KX0; by sequence model)
- Pseudomonas syringae pv. tomato (strain ATCC BAA-871 / DC3000): dusA, tRNA-dihydrouridine(20/20a) synthase (Q884G7; by sequence model)
- Salmonella typhi: dusA, tRNA-dihydrouridine(20/20a) synthase (Q8Z1T1; by sequence model)
- Salmonella typhimurium (strain LT2 / SGSC1412 / ATCC 700720): dusA, tRNA-dihydrouridine(20/20a) synthase (Q8ZKH4; by sequence model)
- Schizosaccharomyces pombe (strain 972 / ATCC 24843) (Fission yeast): dus4, tRNA-dihydrouridine(20a/20b) synthase [NAD(P)+] (O74553; physiological direction right-to-left; by similarity)
- Shewanella oneidensis (strain ATCC 700550 / JCM 31522 / CIP 106686 / LMG 19005 / NCIMB 14063 / MR-1): dusA, tRNA-dihydrouridine(20/20a) synthase (Q8EAJ0; by sequence model)
- Shigella flexneri: dusA, tRNA-dihydrouridine(20/20a) synthase (Q7UBC5; by sequence model)
- Synechocystis sp. (strain ATCC 27184 / PCC 6803 / Kazusa): dus2, tRNA-dihydrouridine(20/20a) synthase (P72872; by sequence model)
- Thermus thermophilus (strain ATCC 27634 / DSM 579 / HB8): dus, tRNA-dihydrouridine(20/20a) synthase (Q5SMC7; by sequence model)
- Vibrio cholerae serotype O1 (strain ATCC 39315 / El Tor Inaba N16961): dusA, tRNA-dihydrouridine(20/20a) synthase (Q9KUX9; by sequence model)
- Vibrio parahaemolyticus serotype O3:K6 (strain RIMD 2210633): dusA, tRNA-dihydrouridine(20/20a) synthase (Q87L85; by sequence model)
- Vibrio vulnificus (strain CMCP6): dusA, tRNA-dihydrouridine(20/20a) synthase (Q8CWK7; by sequence model)
- Xanthomonas campestris pv. campestris (strain ATCC 33913 / DSM 3586 / NCPPB 528 / LMG 568 / P 25): dusA, tRNA-dihydrouridine(20/20a) synthase (Q8P3X4; by sequence model)
- Xanthomonas citri pv. citri (strain 306): dusA, tRNA-dihydrouridine(20/20a) synthase (Q8PFF8; by sequence model)
- Xylella fastidiosa (strain 9a5c): dusA, tRNA-dihydrouridine(20/20a) synthase (Q9PGB5; by sequence model)
- Xylella fastidiosa (strain Temecula1 / ATCC 700964): dusA, tRNA-dihydrouridine(20/20a) synthase (Q87AY2; by sequence model)
- Yersinia pestis: dusA, tRNA-dihydrouridine(20/20a) synthase (Q8ZJ14; by sequence model)

Literature: PMID:22123979, PMID:14970222
